# CD94-NKG2C natural killer receptor complex
Organism: Homo sapiens
Complex Portal accession: CPX-5901
Also called: KLRC2-KLRD1 compex
Assembly: Heterodimer

C-type lectin inhibitory receptor present on natural killer (NK) cells and a subset of T cells. Binds the HLA-E class I histocompatibility antigen molecule,specifically the peptide-bound HLA-E-B2M heterotrimeric complex with relatively low affinity, potentially resulting in activation of signaling processes and the activation of NK cell-mediated cytolysis.

Properties: Form an asymmetric dimer interface in which the invariant KLRD1 chain plays a more dominant role in interacting with HLA-E in comparison to the variable NKG2C chain.

Gene Ontology: MHC class Ib protein binding, via antigen binding groove (GO:0023030); MHC class Ib receptor activity (GO:0032394); regulation of natural killer cell activation (GO:0032814); receptor complex (GO:0043235); plasma membrane (GO:0005886)

Components:
1. KLRC2 (NKG2-C type II integral membrane protein, UniProt P26717), 1 copy
2. KLRD1 (Natural killer cells antigen CD94, UniProt Q13241), 1 copy

Ligands: HLA-E (P13747)
Reactome: R-HSA-2326783
Evidence: biological system reconstruction evidence based on paralogy evidence used in manual assertion (ECO:0005546)
References: PMID 18448674